Subunit: EPDR1
Organism: Homo sapiens

Complexes listed under this subunit:
1. EPDR1 x4 [PDB; PDB:6e8n, PDB:6e7o, PDB:6jld]